MNXR111007: flavanone lyase (decyclizing)

Reaction: trans-chalcone (MNXM726645) = (2S)-flavanone (MNXM730001)
Not balanced or not checked.
Compounds:
- trans-chalcone (MNXM726645; chebi:48965), C15H12O, charge 0, SMILES O=C(/C=C/C1=CC=CC=C1)C1=CC=CC=C1
- (2S)-flavanone (MNXM730001; chebi:15606), C15H12O2, charge 0, SMILES O=C1C[C@@H](C2=CC=CC=C2)OC2=C1C=CC=C2
EC numbers: 5.5.1.6 (chalcone isomerase)

The same reaction in each source database:
- KEGG R07344 (flavanone lyase (decyclizing)): Chalcone <=> Flavanone
- ModelSEED rxn05083 (flavanone lyase (decyclizing); R07344): Chalcone = Flavanone
- ModelSEED rxn15672 (flavanone lyase (decyclizing); R07344): Chalcone = (2S)-Flavanone
